iWFL_1372: Reactions with no subsystem
Organism: Escherichia coli W
19 reactions and 12 genes.

1. LPS heptose kinase II (LPS core synthesis) (HEPK2)
   ATP + Heptosyl-phospho-heptosyl-heptosyl-kdo2-lipidA => ADP + H+ + Phospho-heptosyl-phospho-heptosyl-heptosyl-kdo2-lipidA  (cytosol)
   Genes: rfaY

2. Glucosyltransferase II (LPS core synthesis) (GLCTR2)
   Galactosyl-glucosyl-inner core oligosaccharide lipid A + UDPglucose => Glucosyl-galactosyl-glucosyl-inner core oligosaccharide lipid A + H+ + UDP  (cytosol)
   Genes: rfaI

3. Glucosyltransferase III (LPS core synthesis) (GLCTR3)
   Glucosyl-galactosyl-glucosyl-inner core oligosaccharide lipid A + UDPglucose => Glucosyl-glucosyl-galactosyl-glucosyl-inner core oligosaccharide lipid A + H+ + UDP  (cytosol)
   Genes: yphD

4. Aminoacetaldehyde oxidation (ALDD31)
   Aminoacetaldehyde + H2O + NAD+ => Glycine + 2 H+ + NADH  (cytosol)
   Genes: yfiP

5. Glyoxylate oxidase (GLXO1)
   Glyoxylate + H2O + NAD+ => 2 H+ + NADH + Oxalate  (cytosol)
   Genes: yfiP

6. 4-Aminobutyraldehyde:NAD+ oxidoreductase (4ABUTD), EC 1.2.1.3
   4-Aminobutanal + H2O + NADP+ => 4-Aminobutanoate + 2 H+ + NADPH  (cytosol)
   Genes: yfiP

7. D-Glyceraldehyde dehydrogenase (GLYALDDr), EC 1.2.1.3
   D-Glyceraldehyde + H2O + NAD+ => (R)-Glycerate + 2 H+ + NADH  (cytosol)
   Genes: yfiP

8. Nicotinate D-ribonucleotide synthase (ATP) (NICRNS), EC 2.7.1.173
   ATP + Nicotinate D-ribonucleoside => ADP + H+ + Nicotinate D-ribonucleotide  (cytosol)
   Genes: sucC

9. URFGTT, EC 2.1.1.163, 2.1.1.201
   2-Octaprenyl-6-methoxy-1,4-benzoquinone + S-Adenosyl-L-methionine => 2-Octaprenyl-3-methyl-6-methoxy-1,4-benzoquinone + S-Adenosyl-L-homocysteine + H+  (cytosol)
   Genes: araH

10. Beta-fructofuranosidase (FFSD), EC 3.2.1.26
   H2O + Sucrose 6-phosphate => D-Fructose + D-Glucose 6-phosphate  (cytosol)
   Genes: cobU

11. Nicotinamide ribonucleotide phosphohydrolase (NMNHYD), EC 3.1.3.5, 3.1.3.-
   H2O + NMN => Phosphate + N Ribosylnicotinamide  (cytosol)
   Genes: sucC

12. Glycerol-3-phosphate cytidylyltransferase (G3PCT), EC 2.7.7.39
   CTP + Glycerol 3-phosphate + H+ => CDPglycerol C12H19N3O13P2 + Diphosphate  (cytosol)
   Genes: oppB

13. Raffinose hydrolyzing enzyme (RAFH), EC 3.2.1.26
   H2O + Raffinose C18H32O16 => D-Fructose + Melibiose  (cytosol)
   Genes: cobU

14. UDP-N-acetylglucosamine 4-epimerase (UAG4Ei_copy2), EC 5.1.3.7, 5.1.3.2
   UDP-N-acetyl-D-glucosamine => UDP-N-acetyl-D-galactosamine  (cytosol)
   Genes: yjdL

15. (S)-Malate:(acceptor) oxidoreductase (DMALRED), EC 1.1.5.4
   FAD + L-Malate => FADH2 + Oxaloacetate  (cytosol)
   Genes: mqo

16. Imidazole acetaldeyde dehydrogenase (IMACTD), EC 1.2.1.3
   H2O + Imidazole-4-acetaldehyde + NAD+ => 2 H+ + Imidazole-4-acetate + NADH  (cytosol)
   Genes: yfiP

17. S-adenosylmethione:2-demethylmenaquinone methyltransferase (AMMQT8_2)
   2-Demethylmenaquinone 8 + S-Adenosyl-L-methionine => S-Adenosyl-L-homocysteine + H+ + Menaquinone 8  (cytosol)
   Genes: araH

18. Cellobiose transport via PEP:Pyr PTS (CELLBpts_1)
   Cellobiose [extracellular space] + Phosphoenolpyruvate [cytosol] => 6-Phospho-beta-D-glucosyl-(1,4)-D-glucose [cytosol] + Pyruvate [periplasm]
   Genes: bcgE

19. Lysine 2,3-aminomutase (LYSAM), EC 5.4.3.2
   L-Lysine => (3S)-3,6-Diaminohexanoate  (cytosol)
   Genes: yiaA

Genes: rfaY, rfaI, yfiP, yphD, sucC, araH, cobU, oppB, yjdL, mqo, bcgE, yiaA